Reaction: a cis-keto-C60-meroacyl-[acp] + ATP = a cis-keto-C60-meroacyl-adenylate + ADP + ACP + phosphate
Not balanced or not checked.
Compounds:
- a cis-keto-C60-meroacyl-[acp] (MNXM10983; metacycM:cis-21-CP-39-keto-40-Me-C60-ACPs), C74H139N3O10PS*2, charge -1, SMILES [*]N[C@@H](COP(=O)([O-])OCC(C)(C)[C@@H](O)C(=O)NCCC(=O)NCCSC(=O)CCCCCCCCCCCCCCCCCCC[C@@H]1C[C@@H]1CCCCCCCCCCCCCCCCC(=O)C(C)CCCCCCCCCCCCCCCCCC)C([*])=O
- ATP (MNXM3; chebi:30616), C10H12N5O13P3, charge -4, SMILES NC1=NC=NC2=C1N=CN2[C@@H]1O[C@H](COP(=O)([O-])OP(=O)([O-])OP(=O)([O-])[O-])[C@@H](O)[C@H]1O
- a cis-keto-C60-meroacyl-adenylate (MNXM11198; metacycM:CPD1G-360), C70H127N5O9P, charge -1, SMILES CCCCCCCCCCCCCCCCCCC(C)C(=O)CCCCCCCCCCCCCCCCC1CC1CCCCCCCCCCCCCCCCCCCC(=O)OP(=O)([O-])OC[C@H]1O[C@@H](N2C=NC3=C(N)N=CN=C32)[C@H](O)[C@@H]1O
- ADP (MNXM40333; chebi:456216), C10H12N5O10P2, charge -3, SMILES NC1=NC=NC2=C1N=CN2[C@@H]1O[C@H](COP(=O)([O-])OP(=O)([O-])[O-])[C@@H](O)[C@H]1O
- ACP (MNXM740696; seedM:cpd11493)
- phosphate (MNXM9; chebi:43474), HO4P, charge -2, SMILES [H]OP(=O)([O-])[O-]

The same reaction in each source database:
- ModelSEED: ATP + a cis-keto-C60-meroacyl-[acp] = ADP + Phosphate + ACP + CPD1G-360

Names: cis-keto-C60-meroacyl-[acp] synthetase; RXN1G-4142.c; fatty-acyl-CoA synthase system
EC numbers: 2.3.1.86 (fatty-acyl-CoA synthase system)
Source identifiers: ModelSEED rxn26651
MetaNetX MNXR177841
